Caption: Experimental design and affected enzymes in the studied strains. (A) All strains were pre-cultured under high CO2 (5%, HC) and then shifted for 24 h into low CO2 (ambient air, 0.04%, LC) and afterwards again into HC conditions. At defined time points (indicated by arrows) samples were taken for glycogen and metabolome analyses. (B) Schematic display of the primary carbon metabolism in cyanobacteria with the CBB cycle, the oxidative pentose-phosphate (OPP) pathway, the glycolytic Embden–Meyerhof–Parnas (EMP) and the Entner-Doudoroff (ED) pathways. The absence of specific enzymes in the mutants Δpfk, Δzwf, Δgnd, and Δeda are indicated by red crosses. (blue – EMP pathway, red – ED pathway, yellow – OPP pathway, green – CBB cycle).
Paper: The Entner-Doudoroff Pathway Contributes to Glycogen Breakdown During High to Low CO2 Shifts in the Cyanobacterium Synechocystis sp. PCC 6803. Stefan Lucius, et al. Front Plant Sci. 2021;12:787943. PMC8698341, F1
Pathway figure: Entner-Doudoroff Pathway Contributes to Glycogen Breakdown During High to Low CO2 Shifts in the Cyanobacterium Synechocystis sp. PCC 6803
